# alaS->yrzB operon

Organism: Bacillus subtilis 168
Source: SubtiWiki

Genes in order:
1. alaS (BSU_27410): alanine-tRNA synthetase
2. yrzL
3. yrrK (BSU_27390): putative RNase
4. yrzB (BSU_27380): unknown

Antitermination: T-box
